MNXR195777: 3,4-Dihydroxy-L-phenylalanine:oxygen 4,5-oxidoreductase (recyclizing)

Reaction: 4-(L-Alanin-3-yl)-2-hydroxy-cis,cis-muconate 6-semialdehyde + NADP(+) = NADPH + Stizolobic acid
Mass and charge balanced.
Compounds:
- 4-(L-Alanin-3-yl)-2-hydroxy-cis,cis-muconate 6-semialdehyde (MNXM1368751; seedM:cpd02914), C9H10NO6, charge -1, SMILES [NH3+][C@@H](CC(=CC(=O)C(=O)[O-])CC=O)C(=O)[O-]
- NADP(+) (MNXM5; chebi:58349), C21H25N7O17P3, charge -3, SMILES NC(=O)C1=CC=C[N+]([C@@H]2O[C@H](COP(=O)([O-])OP(=O)([O-])OC[C@H]3O[C@@H](N4C=NC5=C4N=CN=C5N)[C@H](OP(=O)([O-])[O-])[C@@H]3O)[C@@H](O)[C@H]2O)=C1
- NADPH (MNXM738702; chebi:57783), C21H26N7O17P3, charge -4, SMILES NC(=O)C1=CN([C@@H]2O[C@H](COP(=O)([O-])OP(=O)([O-])OC[C@H]3O[C@@H](N4C=NC5=C4N=CN=C5N)[C@H](OP(=O)([O-])[O-])[C@@H]3O)[C@@H](O)[C@H]2O)C=CC1
- Stizolobic acid (MNXM739139; chebi:177665), C9H9NO6, charge 0, SMILES N[C@@H](CC1=CC(=O)OC(C(=O)O)=C1)C(=O)O
EC numbers: 1.13.11.29 (stizolobate synthase)

The same reaction in each source database:
- ModelSEED rxn03154 (3,4-Dihydroxy-L-phenylalanine:oxygen 4,5-oxidoreductase (recyclizing); (recyclizing); 3,4-Dihydroxy-L-phenylalanine:oxygen 4,5-oxidoreductase; R04599): NADPH + H+ + Stizolobate = NADP + 4-(L-Alanin-3-yl)-2-hydroxy-cis,cis-muconate 6-semialdehyde
